Curated chemical-gene interactions, Comparative Toxicogenomics Database (part 4 of 4)
Organism: Mus musculus

- [Trans Fatty Acids co-treated with the compound] results in increased expression of TMEM106A mRNA (PMID 22078008)
- [Trans Fatty Acids co-treated with the compound] results in increased expression of TMEM69 mRNA (PMID 22078008)
- [the compound co-treated with Trans Fatty Acids] results in decreased expression of TMPRSS2 mRNA (PMID 19001666)
- Atorvastatin inhibits the reaction [the compound results in increased expression of TNF mRNA] (PMID 19800637)
- Atorvastatin inhibits the reaction [the compound results in increased expression of TNF protein] (PMID 19800637)
- [Fats, Unsaturated co-treated with the compound] results in increased expression of TNF protein (PMID 23783067)
- Glycine affects the reaction [the compound affects the expression of TNF mRNA] (PMID 18930730)
- Pioglitazone inhibits the reaction [the compound results in increased expression of TNF mRNA] (PMID 27918843)
- Plant Extracts inhibits the reaction [the compound results in increased expression of TNF mRNA] (PMID 27918843)
- Resveratrol inhibits the reaction [the compound results in increased expression of TNF mRNA] (PMID 28708105)
- [the compound co-treated with Aspartame] promotes the reaction [Fats, Unsaturated results in increased expression of TNF protein] (PMID 23783067)
- SRT1720 inhibits the reaction [the compound results in increased expression of TNF mRNA] (PMID 19724016)
- SRT1720 inhibits the reaction [the compound results in increased expression of TNF protein] (PMID 19724016)
- [the compound co-treated with High Fructose Corn Syrup] results in decreased expression of TNFRSF10B mRNA (PMID 20111022)
- Plant Extracts inhibits the reaction [the compound results in increased secretion of TNFRSF1B protein] (PMID 27918843)
- [the compound co-treated with High Fructose Corn Syrup] results in increased expression of TNFRSF4 mRNA (PMID 20111022)
- [the compound co-treated with Trans Fatty Acids] results in increased expression of TOR3A mRNA (PMID 19001666)
- [Trans Fatty Acids co-treated with the compound] results in increased expression of TPM4 mRNA (PMID 22078008)
- [Fats, Unsaturated co-treated with the compound] affects the expression of TRP53 mRNA (PMID 23783067)
- [Fats, Unsaturated co-treated with the compound co-treated with Aspartame] affects the expression of TRP53 mRNA (PMID 23783067)
- [Trans Fatty Acids co-treated with the compound] results in increased expression of TSPAN6 mRNA (PMID 22078008)
- [Trans Fatty Acids co-treated with the compound] results in increased expression of TTI2 mRNA (PMID 22078008)
- [Fats, Unsaturated co-treated with the compound] affects the expression of TUFM mRNA (PMID 23783067)
- [Fats, Unsaturated co-treated with the compound co-treated with Aspartame] affects the expression of TUFM mRNA (PMID 23783067)
- [Trans Fatty Acids co-treated with the compound] results in increased expression of TXN1 mRNA (PMID 22078008)
- [Trans Fatty Acids co-treated with the compound] results in increased expression of UCK2 mRNA (PMID 22078008)
- [Fats, Unsaturated co-treated with the compound] affects the expression of UCP2 mRNA (PMID 23783067)
- [Fats, Unsaturated co-treated with the compound co-treated with Aspartame] affects the expression of UCP2 mRNA (PMID 23783067)
- [Fats, Unsaturated co-treated with the compound] affects the expression of UQCR11 mRNA (PMID 23783067)
- [Fats, Unsaturated co-treated with the compound co-treated with Aspartame] affects the expression of UQCR11 mRNA (PMID 23783067)
- [Trans Fatty Acids co-treated with the compound] results in increased expression of UROD mRNA (PMID 22078008)
- [the compound co-treated with Trans Fatty Acids] results in decreased expression of USP54 mRNA (PMID 19001666)
- [Trans Fatty Acids co-treated with the compound] results in increased expression of VCAN mRNA (PMID 22078008)
- [the compound co-treated with High Fructose Corn Syrup] results in increased expression of VMN1R71 mRNA (PMID 20111022)
- [Trans Fatty Acids co-treated with the compound] results in increased expression of WNK3 mRNA (PMID 22078008)
- [Fats, Unsaturated co-treated with the compound co-treated with Aspartame] affects the expression of XDH mRNA (PMID 23783067)
- [Trans Fatty Acids co-treated with the compound] results in increased expression of YAF2 mRNA (PMID 22078008)
- [Trans Fatty Acids co-treated with the compound] results in increased expression of ZFP97 mRNA (PMID 22078008)

Effects on cell and tissue processes:
- Bezafibrate inhibits the reaction [the compound results in increased adipose tissue development], in Viscera (PMID 21549692)
- Bezafibrate inhibits the reaction [the compound results in increased adipose tissue development], in Neck (PMID 21549692)
- Bezafibrate inhibits the reaction [the compound results in increased adipose tissue development], in Abdomen (PMID 21549692)
- [High Fructose Corn Syrup co-treated with the compound] results in increased adipose tissue development, in Viscera (PMID 20111022)
- the compound results in increased adipose tissue development, in Intra-Abdominal Fat (PMID 19093718)
- the compound results in increased adipose tissue development, in Viscera (PMID 20111022, 21549692)
- the compound results in increased adipose tissue development, in Neck (PMID 21549692)
- the compound results in increased adipose tissue development, in Abdomen (PMID 21549692)
- the compound results in increased adipose tissue development, in Epididymis (PMID 19093718, 19724016)
- the compound results in increased adipose tissue development, in Subcutaneous Tissue (PMID 19093718)
- the compound results in increased adipose tissue development, in Peritoneum (PMID 18048028)
- the compound results in increased adipose tissue development, in Viscera, Epididymis (PMID 15809509)
- the compound results in increased adipose tissue development, in Adipose Tissue (PMID 3299706)
- [Cerulenin co-treated with the compound] results in increased carnitine O-palmitoyltransferase activity, in Muscle, Skeletal (PMID 15044358)
- Cerulenin inhibits the reaction [the compound results in decreased carnitine O-palmitoyltransferase activity], in Liver (PMID 15044358)
- the compound results in decreased carnitine O-palmitoyltransferase activity, in Liver (PMID 15044358)
- IL7 protein inhibits the reaction [the compound results in increased cell death], in Arcuate Nucleus of Hypothalamus (PMID 20376352)
- the compound results in increased cell death, in Arcuate Nucleus of Hypothalamus (PMID 15044358, 20376352, 29328403)
- the compound results in increased cell death, in Area Postrema (PMID 29328403)
- the compound results in increased cell death, in Arcuate Nucleus of Hypothalamus, Neurons (PMID 19093718)
- the compound results in increased cell death, in Hypothalamus (PMID 3299706)
- the compound affects cell population proliferation, in Leydig Cells (PMID 24502529)
- Bezafibrate inhibits the reaction [the compound affects cellular glucose homeostasis], in Plasma (PMID 21549692)
- the compound affects cellular glucose homeostasis, in Plasma (PMID 21549692)
- the compound results in decreased cellular metabolic process, in Neural Stem Cells, Cells, Cultured (PMID 39581299)
- 2-ethoxy-3-(4-(2-(4-trifluoromethanesulfonyloxyphenyl)ethoxy)phenyl)propionic acid inhibits the reaction [the compound results in increased cholesterol biosynthetic process], in Plasma (PMID 18048028)
- 3,3',4',5,7-pentamethylquercetin inhibits the reaction [the compound results in increased cholesterol biosynthetic process], in Serum (PMID 22415589)
- [Atorvastatin co-treated with the compound] results in decreased cholesterol biosynthetic process, in Plasma (PMID 19800637)
- Azoxymethane inhibits the reaction [the compound results in increased cholesterol biosynthetic process], in Serum (PMID 22223845)
- [Bezafibrate co-treated with the compound] results in increased cholesterol biosynthetic process, in Liver (PMID 21549692)
- Bezafibrate inhibits the reaction [the compound results in increased cholesterol biosynthetic process], in Plasma (PMID 21549692)
- [Fats, Unsaturated co-treated with the compound] results in increased cholesterol biosynthetic process, in Serum (PMID 23783067)
- fructooligosaccharide inhibits the reaction [the compound results in increased cholesterol biosynthetic process], in Serum (PMID 32103741)
- Rosiglitazone inhibits the reaction [the compound results in increased cholesterol biosynthetic process], in Plasma (PMID 18048028)
- [the compound co-treated with Aspartame] promotes the reaction [Fats, Unsaturated results in increased cholesterol biosynthetic process], in Serum (PMID 23783067)
- [the compound co-treated with Atorvastatin] results in decreased cholesterol biosynthetic process, in Plasma (PMID 25834641)
- the compound results in increased cholesterol biosynthetic process, in Serum (PMID 19724016, 22223845, 22415589)
- the compound results in increased cholesterol biosynthetic process, in Plasma (PMID 18048028, 21549692)
- SRT1720 inhibits the reaction [the compound results in increased cholesterol biosynthetic process], in Serum (PMID 19724016)
- Tea inhibits the reaction [the compound results in increased cholesterol biosynthetic process], in Serum (PMID 29679905)
- the compound results in increased diet induced thermogenesis, in Body Regions (PMID 2307116)
- [the compound co-treated with Azoxymethane] affects epithelial cell development, in Colon (PMID 22223845)
- the compound results in decreased estrogen secretion, in Serum (PMID 30733785)
- 3,3',4',5,7-pentamethylquercetin inhibits the reaction [the compound results in increased fat pad development], in Adipose Tissue (PMID 22415589)
- the compound results in increased fat pad development, in Adipose Tissue (PMID 22415589)
- the compound results in increased fatty acid catabolic process, in Heart (PMID 18048028)
- the compound results in increased fatty acid catabolic process, in Muscle, Skeletal (PMID 18048028)
- [the compound results in increased fatty acid catabolic process] which results in increased abundance of Fatty Acids, Nonesterified, in Heart (PMID 18048028)
- [the compound results in increased fatty acid catabolic process] which results in increased abundance of Fatty Acids, Nonesterified, in Muscle, Skeletal (PMID 18048028)
- the compound affects feeding behavior (PMID 25473020)
- Resveratrol inhibits the reaction [the compound results in increased fructosamine biosynthetic process], in Plasma (PMID 28708105)
- the compound results in increased fructosamine biosynthetic process, in Plasma (PMID 28708105)
- 2-ethoxy-3-(4-(2-(4-trifluoromethanesulfonyloxyphenyl)ethoxy)phenyl)propionic acid inhibits the reaction [Alanine promotes the reaction [the compound results in increased gluconeogenesis]], in Blood (PMID 18048028)
- Alanine promotes the reaction [the compound results in increased gluconeogenesis], in Blood (PMID 18048028)
- Pyruvic Acid promotes the reaction [the compound results in increased gluconeogenesis], in Plasma (PMID 28708105)
- Resveratrol inhibits the reaction [Pyruvic Acid promotes the reaction [the compound results in increased gluconeogenesis]], in Plasma (PMID 28708105)
- Resveratrol inhibits the reaction [the compound results in increased gluconeogenesis], in Plasma (PMID 28708105)
- Rosiglitazone inhibits the reaction [Alanine promotes the reaction [the compound results in increased gluconeogenesis]], in Blood (PMID 18048028)
- the compound results in increased gluconeogenesis, in Plasma (PMID 28708105)
- the compound results in increased gluconeogenesis, in Blood (PMID 18048028)
- [the compound co-treated with gallocatechol co-treated with Catechin co-treated with epigallocatechin gallate co-treated with epicatechin gallate co-treated with gallocatechol co-treated with gallocatechin gallate] affects glucuronosyltransferase activity, in Intestine, Small (PMID 25663641)
- [the compound co-treated with Tea] affects glucuronosyltransferase activity, in Intestine, Small (PMID 25663641)
- [asiatic acid co-treated with the compound] affects glutathione biosynthetic process, in Brain (PMID 22447225)
- [[asiatic acid co-treated with the compound] affects glutathione biosynthetic process] which affects the abundance of Glutathione, in Brain (PMID 22447225)
- the compound results in decreased glutathione peroxidase activity, in Muscle, Skeletal (PMID 29679905)
- the compound results in decreased glutathione peroxidase activity, in Liver, Cytosol (PMID 25473020)
- the compound results in increased glutathione peroxidase activity, in Intestine, Small, Cytosol (PMID 25473020)
- Tea inhibits the reaction [the compound results in decreased glutathione peroxidase activity], in Muscle, Skeletal (PMID 29679905)
- [Plant Extracts co-treated with the compound] results in increased glutathione transferase activity, in Erythrocytes (PMID 26319613)
- the compound results in decreased glutathione transferase activity, in Heart, Cytosol (PMID 29441869)
- the compound results in increased glutathione transferase activity, in Kidney, Cytosol (PMID 29441869)
- fructooligosaccharide inhibits the reaction [the compound affects host-mediated regulation of intestinal microbiota composition], in Feces (PMID 32103741)
- the compound affects host-mediated regulation of intestinal microbiota composition, in Feces (PMID 32103741)
- 3-(4-(4-(3-methyl-1-phenyl-1H-pyrazol-5-yl)piperazin-1-yl)pyrrolidin-2-ylcarbonyl)thiazolidine affects the reaction [[Dietary Fats co-treated with the compound] affects inflammatory response], in Liver (PMID 26670228)
- [Dietary Fats co-treated with the compound] affects inflammatory response, in Liver (PMID 26670228)
- fructooligosaccharide inhibits the reaction [the compound results in increased inflammatory response], in Liver (PMID 32103741)
- the compound results in increased inflammatory response, in Liver (PMID 32103741)
- 2-ethoxy-3-(4-(2-(4-trifluoromethanesulfonyloxyphenyl)ethoxy)phenyl)propionic acid promotes the reaction [the compound results in increased L-aspartate:2-oxoglutarate aminotransferase activity], in Plasma (PMID 18048028)
- Rosiglitazone promotes the reaction [the compound results in increased L-aspartate:2-oxoglutarate aminotransferase activity], in Plasma (PMID 18048028)
- the compound results in increased L-aspartate:2-oxoglutarate aminotransferase activity, in Plasma (PMID 18048028)
- the compound results in increased leukocyte migration involved in inflammatory response, in Liver (PMID 21549692)
- 3-(4-(4-(3-methyl-1-phenyl-1H-pyrazol-5-yl)piperazin-1-yl)pyrrolidin-2-ylcarbonyl)thiazolidine affects the reaction [[Dietary Fats co-treated with the compound] affects lipid biosynthetic process], in Liver (PMID 26670228)
- [Dietary Fats co-treated with the compound] affects lipid biosynthetic process, in Liver (PMID 26670228)
- asiatic acid inhibits the reaction [[the compound results in increased lipid catabolic process] which results in increased abundance of Malondialdehyde], in Brain (PMID 22447225)
- the compound results in increased lipid catabolic process, in Muscle, Skeletal (PMID 29679905)
- the compound results in increased lipid catabolic process, in Brain (PMID 22447225)
- the compound results in increased lipid catabolic process, in Liver (PMID 21549692)
- [the compound results in increased lipid catabolic process] which results in increased abundance of 4-hydroxy-2-nonenal, in Liver (PMID 21549692)
- [the compound results in increased lipid catabolic process] which results in increased abundance of Malondialdehyde, in Muscle, Skeletal (PMID 29679905)
- [the compound results in increased lipid catabolic process] which results in increased abundance of Malondialdehyde, in Brain (PMID 22447225)
- Tea inhibits the reaction [[the compound results in increased lipid catabolic process] which results in increased abundance of Malondialdehyde], in Muscle, Skeletal (PMID 29679905)
- the compound results in increased lipid droplet formation, in Liver (PMID 19724016)
- the compound results in increased lipid droplet formation, in Liver, Microvessels (PMID 19001666)
- SRT1720 inhibits the reaction [the compound results in increased lipid droplet formation], in Liver (PMID 19724016)
- [Trans Fatty Acids co-treated with the compound] results in increased lipid droplet formation, in Liver, Microvessels (PMID 19001666)
- Atorvastatin inhibits the reaction [the compound results in increased macrophage migration], in Adipose Tissue (PMID 19800637)
- fructooligosaccharide inhibits the reaction [the compound affects macrophage migration], in Peritoneal Cavity, Adipose Tissue (PMID 32103741)
- the compound affects macrophage migration, in Peritoneal Cavity, Adipose Tissue (PMID 32103741)
- the compound results in increased macrophage migration, in Adipose Tissue (PMID 19800637)
- the compound results in decreased neuron projection, in Neural Stem Cells, Cells, Cultured (PMID 39581299)
- [the compound results in decreased neuron projection] which results in decreased expression of DCX protein, in Neural Stem Cells, Cells, Cultured (PMID 39581299)
- [the compound results in decreased neuron projection] which results in decreased expression of MAP2 protein, in Neural Stem Cells, Cells, Cultured (PMID 39581299)
- the compound results in decreased oocyte maturation, in Ovary (PMID 30733785)
- the compound results in increased ovarian follicle atresia, in Ovary (PMID 30733785)
- the compound results in decreased ovarian follicle development, in Ovary (PMID 30733785)
- [the compound affects seminiferous tubule development] which results in decreased primary spermatocyte growth, in Testis (PMID 24502529)
- the compound results in increased protein oxidation, in Muscle, Skeletal (PMID 29679905)
- Tea inhibits the reaction [the compound results in increased protein oxidation], in Muscle, Skeletal (PMID 29679905)
- the compound results in increased reactive oxygen species biosynthetic process, in Muscle, Skeletal (PMID 29679905)
- Tea inhibits the reaction [the compound results in increased reactive oxygen species biosynthetic process], in Muscle, Skeletal (PMID 29679905)
- CARTPT protein inhibits the reaction [[NPY protein co-treated with the compound] affects regulation of appetite] (PMID 19093718)
- [NPY protein co-treated with the compound] affects regulation of appetite (PMID 19093718)
- the compound affects seminiferous tubule development, in Testis (PMID 24502529)
- fructooligosaccharide inhibits the reaction [[the compound affects short-chain fatty acid biosynthetic process] which results in decreased abundance of Acetic Acid], in Feces (PMID 32103741)
- fructooligosaccharide inhibits the reaction [[the compound affects short-chain fatty acid biosynthetic process] which results in decreased abundance of Butyric Acid], in Feces (PMID 32103741)
- fructooligosaccharide inhibits the reaction [[the compound affects short-chain fatty acid biosynthetic process] which results in decreased abundance of propionic acid], in Feces (PMID 32103741)
- fructooligosaccharide inhibits the reaction [[the compound affects short-chain fatty acid biosynthetic process] which results in decreased abundance of propionic acid], in Serum (PMID 32103741)
- the compound affects short-chain fatty acid biosynthetic process, in Feces (PMID 32103741)
- the compound affects short-chain fatty acid biosynthetic process, in Serum (PMID 32103741)
- [the compound affects short-chain fatty acid biosynthetic process] which results in decreased abundance of Acetic Acid, in Feces (PMID 32103741)
- [the compound affects short-chain fatty acid biosynthetic process] which results in decreased abundance of Butyric Acid, in Feces (PMID 32103741)
- [the compound affects short-chain fatty acid biosynthetic process] which results in decreased abundance of propionic acid, in Feces (PMID 32103741)
- [the compound affects short-chain fatty acid biosynthetic process] which results in decreased abundance of propionic acid, in Serum (PMID 32103741)
- the compound results in increased spermatogenesis, in Seminiferous Tubules (PMID 24502529)
- [2-ethoxy-3-(4-(2-(4-trifluoromethanesulfonyloxyphenyl)ethoxy)phenyl)propionic acid co-treated with the compound] results in increased superoxide dismutase activity, in Myocardium (PMID 18048028)
- [Rosiglitazone co-treated with the compound] results in increased superoxide dismutase activity, in Myocardium (PMID 18048028)
- the compound results in decreased superoxide dismutase activity, in Ovary (PMID 30733785)
- the compound results in decreased superoxide dismutase activity, in Muscle, Skeletal (PMID 29679905)
- Tea inhibits the reaction [the compound results in decreased superoxide dismutase activity], in Muscle, Skeletal (PMID 29679905)
- the compound affects testosterone secretion, in Plasma (PMID 24502529)
- 2-ethoxy-3-(4-(2-(4-trifluoromethanesulfonyloxyphenyl)ethoxy)phenyl)propionic acid inhibits the reaction [the compound results in increased triglyceride biosynthetic process], in Plasma (PMID 18048028)
- 2-ethoxy-3-(4-(2-(4-trifluoromethanesulfonyloxyphenyl)ethoxy)phenyl)propionic acid inhibits the reaction [the compound results in increased triglyceride biosynthetic process], in Heart (PMID 18048028)
- 2-ethoxy-3-(4-(2-(4-trifluoromethanesulfonyloxyphenyl)ethoxy)phenyl)propionic acid inhibits the reaction [the compound results in increased triglyceride biosynthetic process], in Liver (PMID 18048028)
- 3,3',4',5,7-pentamethylquercetin inhibits the reaction [the compound results in increased triglyceride biosynthetic process], in Serum (PMID 22415589)
- 3-(4-(4-(3-methyl-1-phenyl-1H-pyrazol-5-yl)piperazin-1-yl)pyrrolidin-2-ylcarbonyl)thiazolidine affects the reaction [[Dietary Fats co-treated with the compound] affects triglyceride biosynthetic process], in Liver (PMID 26670228)
- [Aspartame co-treated with the compound] promotes the reaction [Fats, Unsaturated results in increased triglyceride biosynthetic process], in Liver (PMID 23783067)
- Atorvastatin inhibits the reaction [the compound results in increased triglyceride biosynthetic process], in Plasma (PMID 19800637)
- Azoxymethane inhibits the reaction [the compound results in increased triglyceride biosynthetic process], in Serum (PMID 22223845)
- Bezafibrate inhibits the reaction [the compound results in increased triglyceride biosynthetic process], in Plasma (PMID 21549692)
- [Dietary Fats co-treated with the compound] affects triglyceride biosynthetic process, in Liver (PMID 26670228)
- [High Fructose Corn Syrup co-treated with the compound] results in increased triglyceride biosynthetic process, in Serum (PMID 20111022)
- Resveratrol inhibits the reaction [the compound results in increased triglyceride biosynthetic process], in Plasma (PMID 28708105)
- Rosiglitazone inhibits the reaction [the compound results in increased triglyceride biosynthetic process], in Serum (PMID 22415589)
- Rosiglitazone inhibits the reaction [the compound results in increased triglyceride biosynthetic process], in Plasma (PMID 18048028)
- the compound promotes the reaction [Fats, Unsaturated results in increased triglyceride biosynthetic process], in Liver (PMID 23783067)
- the compound results in increased triglyceride biosynthetic process, in Serum (PMID 19001666, 19724016, 20111022)
- the compound results in increased triglyceride biosynthetic process, in Plasma (PMID 18048028, 19800637, 21549692)
- the compound results in increased triglyceride biosynthetic process, in Liver (PMID 18048028, 19724016, 21549692)
- the compound results in increased triglyceride biosynthetic process, in Heart (PMID 18048028)
- SRT1720 inhibits the reaction [the compound results in increased triglyceride biosynthetic process], in Liver (PMID 19724016)
- SRT1720 inhibits the reaction [the compound results in increased triglyceride biosynthetic process], in Serum (PMID 19724016)
- Tea inhibits the reaction [the compound results in increased triglyceride biosynthetic process], in Serum (PMID 29679905)
- the compound results in increased white fat cell proliferation, in Adipose Tissue (PMID 29328403)

Compound: Sodium Glutamate (MeSH D012970)
